Atf1 (MGI:MGI:1298366)
Organism: Mus musculus
Type: Gene Ontology causal activity model

Annotated activities:
- Atf1 has DNA binding [direct assay: PMID 11354513]
Other statements:
- Atf1 (located in nucleus) [sequence orthology: PMID 8798441]
- Atf1 (part of transcription regulator complex) [direct assay: PMID 11354513]